Automatic matches of the figure's words to Homo sapiens gene names (unchecked): TPH1, CDH1, CDH2
Automatic matches of the figure's words to Mus musculus gene names (unchecked): Tph1, Cdh1, Cdh2

Caption: Fibroblast-produced 5-MTP controls A549 EMT. 5-MTP produced by and released from human fibroblasts blocks TGFβ-induced A549 EMT by inhibiting p38 MAPK-mediated NF-κB transactivation, thereby suppressing Snail expression, resulting in reduced E-cadherin and increased N-cadherin and vimentin. It was postulated that 5-MTP binds to a cell surface receptor and induces signal transduction which interferes with the p38 MAPK activation pathway. The dotted lines denote a hypothetic view. As the 5-MTP receptor has not been isolated and characterized, further studies are needed to provide evidence to support this hypothesis. Up arrows denote upregulation whereas down arrows, downregulation.
Paper: Cytoguardin: A Tryptophan Metabolite against Cancer Growth and Metastasis. Kenneth K. Wu. Int J Mol Sci. 2021 May;22(9):4490. PMC8123408, F2
Pathway figure: Cytoguardin: A Tryptophan Metabolite against Cancer Growth and Metastasis
